NFE2 (Homo sapiens): relations recorded in Comparative Toxicogenomics Database
Pathway Commons computed the links between genes from records about chemicals. Many just mean that two genes share a chemical or a treatment in the cited papers.

NFE2 has its expression controlled by NOG [PMID 27188386]; TGFB1 [PMID 30165855].
NFE2 is affected by 17beta-estradiol [PMID 22574217, 30165855]; 2,2',5,5'-tetrachlorobiphenyl [PMID 36804509]; 5-aza-2'-deoxycytidine [PMID 23300844]; Chebulinic acid [PMID 14769215]; N(alpha)-methyl-L-tryptophan [PMID 31054353]; N-acetyl-L-cysteine [PMID 10656287]; Tellimagrandin I [PMID 14757314]; aclacinomycin A [PMID 10656287]; aflatoxin B1 [PMID 21641981, 32234424]; all-trans-retinoic acid [PMID 15498508]; aristolochic acid A [PMID 33212167]; benzene-1,2,4-triol [PMID 21414390]; benzo[a]pyrene [PMID 21871943, 26238291]; birabresib [PMID 35486664]; butyric acid [PMID 10656287, 14757314]; catechol [PMID 28552822]; cisplatin [PMID 23300844]; cobalt dichloride [PMID 22941251, 24386269]; copper(II) sulfate [PMID 19549813]; dorsomorphin [PMID 27188386]; entinostat [PMID 26272509, 27188386]; hemin [PMID 21414390, 28552822]; hydrogen peroxide [PMID 20044591]; hydroquinone [PMID 21414390]; leflunomide [PMID 28988120].
NFE2 is affected by methylmercury chloride [PMID 28001369]; phenol [PMID 21414390]; poly(ethylene glycol) [PMID 24888373]; pomalidomide [PMID 15292067]; pyrrolidine dithiocarbamate [PMID 10656287]; quercetin [PMID 10656287]; silicon dioxide [PMID 23806026, 25895662]; sodium arsenite [PMID 29301061]; tamibarotene [PMID 15498508]; urethane [PMID 28818685]; zidovudine [PMID 8599995].